EC 3.4.21.B10: neurosin (BRENDA) (part 3 of 3)
Reaction: proteolytic cleavage of polypeptides

Protein in Mus musculus: Klk1 (P15947) (gene KLK6, glandular kallikrein K6 precursor) [Boeckmann 2003]; studied in [Yamaguchi 2004, Klucky 2007, Pampalakis 2008, BRENDA reference 718279, Scarisbrick 2012a, Yoon 2013, Yoon 2016, Yoon 2018, Kishibe 2016]; Balb/c mice [Bando 2006]; infected with Theiler's murine encephalomyelitis virus, gene Klk6 [Scarisbrick 2012b]; Klk6 (Q91Y82) [Spencer 2015]
Natural substrates and products in Mus musculus: the enzyme activates G-protein coupled protease activated receptors [Scarisbrick 2012a]; proform protease activated receptor 1 + H2O -> mature protease activated receptor 1 + ? [Scarisbrick 2012a, Yoon 2013]; proform protease activated receptor 2 + H2O -> mature protease activated receptor 2 + ? [Scarisbrick 2012a, Yoon 2013]; alpha-synuclein + H2O -> ? [Spencer 2015]
Substrates and products in Mus musculus: myelin basic protein + H2O -> ? (close relationship between protease M and myelin proteins) [Bando 2006]
Metals and ions in Mus musculus: Ca2+ (required) [Scarisbrick 2012a]
Activators (+) in Mus musculus: expression of protease M is increased in GST-pi-positive oligodendrocytes during remyelination. After tumor necrosis factor-alpha and IFN-gamma stimulation colocalization of protease M and myelin basic protein in the oligodendroglial process [Bando 2006]
Inhibitors (-) in Mus musculus: expression of protease M mRNA and protein is rapidly reduced in demyelination [Bando 2006]; RNAi (suppression of protease M, causes a decrease in myelin basic protein mRNA in cultured oligodendrocytes) [Bando 2006]; Aprotinin (pan-serine protease inhibitor) [Scarisbrick 2012a]; Klk6-neutralizing antibodies diminish spinal cord inflammation and demyelination to early chronic phases of disease [Scarisbrick 2012b]
Function in Mus musculus: physiological function (KLK6 promotes lymphocyte survival by a mechanism that depends in part on activation of protease-activated receptor 1. Recombinant KLK6 significantly reduces cell death under resting conditions and in response to camptothecin, dexamethasone, staurosporine and Fas-ligand. Immune cell survival promoting effects of KLK6 include both T and B lymphocytes and involve up regulation of the pro-survival protein B-cell lymphoma-extra large and inhibition of the pro-apoptotic protein Bcl-2-interacting mediator of cell death) [BRENDA reference 718279]; physiological function (the enzyme activates G-protein coupled protease activated receptors. The enzyme serves as a molecular trigger of selected physiological processes involved in the development of astrogliosis and causes astrocytes to transform from an epitheliod to a stellate morphology and to secrete interleukin 6. It reduces expression of glial fibrillary acidic protein. Injury-induced elevations in enzyme level contribute to the development of astrogliosis in a protease activated receptor-dependent fashion. The enzyme stellation promoting activity is dependent on activation of the thrombin receptor, PAR1, the enzyme effects are blocked by the PAR1 specific inhibitor SCH79797. The kallikrein 6-induced astrocyte stellation is mediated by protein kinase C. Kallikrein 6 activates PAR1 in neurons and PAR1 and PAR2 in astrocytes to elicit intracellular Ca2+ flux and regulation of the mitogen activated protein kinase (MAPK) signaling pathway) [Scarisbrick 2012a]; physiological function (involvement of Klk6 in chronic progressive demyelinating disease, regulatory activities for kallikrein 6 in the development and progression of central nervous system inflammation and demyelination, overview) [Scarisbrick 2012b]; malfunction (ERK1/2 signaling in cerebellar granule neurons and in the NSC34 spinal cord motoneuron cell line is reduced by lipopeptide inhibitors of PAR1 or PAR2, and PAR1 genetic deletion, which reduces the neurotoxic effects of the enzyme) [Yoon 2013]; metabolism (kallikrein 6 and thrombin are important regulators of neural pathophysiology and neurotoxic) [Yoon 2013]; Klk6 and the prototypical activator of protease activated receptor 1, PAR1, thrombin, as well as PAR1 and PAR2, are each elevated in murine experimental traumatic spinal cord injury at acute or subacute time points [Yoon 2013]; physiological function (kallikrein 6 is a serine protease implicated in neurodegeneration. Kallikrein 6 elicits ERK1/2 signaling in neurons by activation of protease activated receptors PAR1 and PAR2. Recombinant Klk6 triggered ERK1/2 signaling in cerebellar granule neurons and in the NSC34 spinal cord motoneuron cell line, in a PI3K and MEK-dependent fashion. Kallikrein 6 and thrombin promote degeneration of cerebellar neurons and exacerbate glutamate neurotoxicity) [Yoon 2013]
Function in Mus musculus: physiological function (the enzyme can influence astrocyte plasticity through receptor-dependent mechanisms. Recombinant Klk6 evokes increases in intracellular Ca2+ in primary astrocyte monolayer cultures through activation of proteinase activated receptor 1 (PAR1). Klk6 promotes a condensation of astrocyte cortical actin leading to an elongated stellate shape and multicellular aggregation in a manner that is dependent on the presence of either PAR1 or PAR2. Klk6-evoked changes in astrocyte shape are accompanied by translocation of beta-catenin from the plasma membrane to the cytoplasm) [Yoon 2018]; brain-targeted neurosin accumulates throughout the CNS in neurons, astrocytes and microglia, and results in reduced accumulation of alpha-synuclein in oligodendrocytes and astrocytes with possible clearance via microglia. It also ameliorates myelin degeneration, neuropathology and behavioral deficits. The modified, brain-targeted neurosin may warrant further investigation as potential therapy for multiple system atrophy [Spencer 2015]; malfunction (KLK6 knockout mice have thinner epidermis and decreased keratinocyte proliferation. The keratinocytes in wild type and KLK6 knockout epidermis are equally sensitive to acute anti-proliferative effect of fluocinolone acetonide. The development of proliferative resistance during chronic treatment is reduced in knockout epidermis) [Kishibe 2016]; metabolism (mechanism of epidermal regeneration after glucocorticoid-induced atrophy via KLK6 activation) [Kishibe 2016]
Expression in Mus musculus: up-regulated (injury-induced elevations in enzyme level) [Scarisbrick 2012a]; up-regulated (SJL mice infecteion with Theiler's murine encephalomyelitis virus causes an increase in enzyme expression in the spinal cord and in splenocytes. Klk6 RNA is up-regulated in splenocytes in a viral capsid protein dependent fashion, using recombinnatly expressed encodingTMEVVP1 andVP2 capsid proteins, and in THP-1 monocytes activated by phorbol 12-myristate-13-acetate and lipopolysaccharide) [Scarisbrick 2012b]
Source tissue in Mus musculus: keratinocyte (altered morphology (spindle like cell morphology) and proliferation of keratinocytes with ectopic Klk6 expression. Klk6 expression induces keratinocyte migration and invasion) [Klucky 2007]; brain [Bando 2006, Scarisbrick 2012b]; central nervous system [Bando 2006, Scarisbrick 2012a, Yoon 2018]; oligodendrocyte [Bando 2006]; splenocyte [BRENDA reference 718279, Scarisbrick 2012b]; astrocyte (primary cell culture) [Scarisbrick 2012a]; Neu-7 cell (under resting conditions, Neu 7 astrocytes exhibit a high basal level of stellation, protease activated receptors PAR1 and PAR2 cause a significant reversal of astrocyte stellation) [Scarisbrick 2012a]; neuron [Scarisbrick 2012a]; monocyte [Scarisbrick 2012b]; in SJL mice infected with Theiler's murine encephalomyelitis virus, enzyme expression persisted primarily in the spinal cord reaching a peak of fivefold over controls at mid-chronic stages, expression of Klk6 RNA is differentially regulated in the brain and spinal cord across the acute, subacute and more chronic phases, overview [Scarisbrick 2012b]; spinal cord [Scarisbrick 2012b, Yoon 2013]; THP-1 cell [Scarisbrick 2012b]; quantitative PCR-based enzyme expression analysis in spinal cord injury, overview [Yoon 2013]; neuron (primary cerebellar granule neuron and NSC34 spinal cord motoneuron cell culture) [Yoon 2013]; NSC-34 cell [Yoon 2013]; spinal cord (Klk6 expression is elevated in the spinal cord of mice with experimental autoimmune encephalomyelitis at the peak of clinical disease) [Yoon 2016]
Variants in Mus musculus: R80Q (a neurosin genetically modified for increased half-life) [Spencer 2015]
Cloning in Mus musculus: pcDNA3.1-Klk6-Myc/His-tagged fusion protein expressed in the mouse keratinocyte cell line MCA3D [Klucky 2007]; into pPUR-tRNA plasmid and transfected into primary oligodendrocytes [Bando 2006]; gene encodes for multiple transcript variants [Pampalakis 2008]; expressed in a baculovirus/insect system [BRENDA reference 718279]; gene Klk6, quantitative enzyme expression analysis [Scarisbrick 2012b]; quantitative PCR-based enzyme expression analysis [Yoon 2013]; the enzyme is cloned into the third generation self-inactivating lentivirus vector with the CMV promoter driving expression [Spencer 2015]
Application in Mus musculus: medicine (Klk6 expression decreases E-cadherin levels at the membrane in concert with cytoplasmic and nuclear accumulation of beta-catenin. Klk6 transgene expression induces keratinocyte proliferation and migration during cutaneous wound healing) [Klucky 2007]; medicine (protease M in oligodendrocytes is closely associated with the expression of the myelin basic protein and the PLP gene. Maintenance of myelination is an important function of protease M in oligodendrocytes. The enzyme may be related to the oligodendroglial response to myelin disorders) [Bando 2006]; medicine (Klk6 represents an important target for conditions in which pro-inflammatory responses play a critical role in disease development, including multiple sclerosis) [Yoon 2016]
Names used in Mus musculus: GK [Boeckmann 2003]; KAL-B [Boeckmann 2003]; kallikrein 6 [Klucky 2007, BRENDA reference 718279, Scarisbrick 2012a, Scarisbrick 2012b, Yoon 2013, Kishibe 2016]; KLK6 [Klucky 2007, Bando 2006, Pampalakis 2008, BRENDA reference 718279, Scarisbrick 2012a, Scarisbrick 2012b, Yoon 2013, Yoon 2016, Yoon 2018]; protease M [Bando 2006]; kallikrein-related peptidase 6 [Scarisbrick 2012a, Yoon 2016, Yoon 2018]; kallikrein-6 [Spencer 2015]

Protein in Rattus norvegicus: studied in [Yamaguchi 2004, Pampalakis 2008]
Cloning in Rattus norvegicus: gene encodes for multiple transcript variants [Pampalakis 2008]
Names used in Rattus norvegicus: KLK6 [Pampalakis 2008]

Protein in Bos taurus: KLK6 (A6QQ95) [Pampalakis 2008]
Cloning in Bos taurus: gene encodes for multiple transcript variants [Pampalakis 2008]
Names used in Bos taurus: KLK6 [Pampalakis 2008]

Protein in Canis lupus familiaris / Macaca mulatta / Pan troglodytes / Sus scrofa: studied in [Pampalakis 2008]
Cloning in Canis lupus familiaris / Macaca mulatta / Pan troglodytes / Sus scrofa: gene encodes for multiple transcript variants [Pampalakis 2008]
Names used in Canis lupus familiaris / Macaca mulatta / Pan troglodytes / Sus scrofa: KLK6 [Pampalakis 2008]

Protein in Mus musculus C57/BL6J: studied in [Yoon 2013]
Natural substrates and products in Mus musculus C57/BL6J: proform protease activated receptor 1 + H2O -> mature protease activated receptor 1 + ? [Yoon 2013]; proform protease activated receptor 2 + H2O -> mature protease activated receptor 2 + ? [Yoon 2013]

Protein in Mus musculus BALB/c: Balb/c mice [Bando 2006]
Substrates and products in Mus musculus BALB/c: myelin basic protein + H2O -> ? (close relationship between protease M and myelin proteins) [Bando 2006]

Protein in Mus musculus SJL/J: infected with Theiler's murine encephalomyelitis virus, gene Klk6 [Scarisbrick 2012b]

References:
[Boeckmann 2003] Boeckmann, B.; Bairoch, A.; Apweiler, R.; Blatter, M.C.; Estreicher, A.; Gasteiger, E.; Martin M.J.; Michoud, K.; O'Donovan, C.; Phan, I.; Pilbout, S.; Schneider, M. The SWISS-PROT protein knowledgebase and its supplement TrEMBL (2003), Nucleic Acids Res., 31, 365-370.
[Yamaguchi 2004] Yamaguchi, N. Neurosin or human kallikrein 6 (2004), Handbook of proteolytic enzymes (Barrett, A. J. , Rawlings, N. D. , Woessner, J. F. , eds. ) Academic Press, 2, 1585-1587.
[Klucky 2007] Klucky, B.; Mueller, R.; Vogt, I.; Teurich, S.; Hartenstein, B.; Breuhahn, K.; Flechtenmacher, C.; Angel, P.; Hess, J. Kallikrein 6 induces E-cadherin shedding and promotes cell proliferation, migration, and invasion (2007), Cancer Res., 67, 8198-8206.
[Bando 2006] Bando, Y.; Ito, S.; Nagai, Y.; Terayama, R.; Kishibe, M.; Jiang, Y.P.; Mitrovic, B.; Takahashi, T.; Yoshida, S. Implications of protease M/neurosin in myelination during experimental demyelination and remyelination (2006), Neurosci. Lett., 405, 175-180.
[Pampalakis 2008] Pampalakis, G.; Arampatzidou, M.; Amoutzias, G.; Kossida, S.; Sotiropoulou, G. Identification and analysis of mammalian KLK6 orthologue genes for prediction of physiological substrates (2008), Comput. Biol. Chem., 32, 111-121.
[BRENDA reference 718279] BRENDA reference 718279 
[Scarisbrick 2012a] Scarisbrick, I.A.; Radulovic, M.; Burda, J.E.; Larson, N.; Blaber, S.I.; Giannini, C.; Blaber, M.; Vandell, A.G. Kallikrein 6 is a novel molecular trigger of reactive astrogliosis (2012), Biol. Chem., 393, 355-367.
[Scarisbrick 2012b] Scarisbrick, I.A.; Yoon, H.; Panos, M.; Larson, N.; Blaber, S.I.; Blaber, M.; Rodriguez, M. Kallikrein 6 regulates early CNS demyelination in a viral model of multiple sclerosis (2012), Brain Pathol., 22, 709-722.
[Yoon 2013] Yoon, H.; Radulovic, M.; Wu, J.; Blaber, S.I.; Blaber, M.; Fehlings, M.G.; Scarisbrick, I.A. Kallikrein 6 signals through PAR1 and PAR2 to promote neuron injury and exacerbate glutamate neurotoxicity (2013), J. Neurochem., 127, 283-298.
[Yoon 2016] Yoon, H.; Scarisbrick, I.A. Kallikrein-related peptidase 6 exacerbates disease in an autoimmune model of multiple sclerosis (2016), Biol. Chem., 397, 1277-1286 .
[Yoon 2018] Yoon, H.; Radulovic, M.; Scarisbrick, I.A. Kallikrein-related peptidase 6 orchestrates astrocyte form and function through proteinase activated receptor-dependent mechanisms (2018), Biol. Chem., 399, 1041-1052 .
[Spencer 2015] Spencer, B.; Valera, E.; Rockenstein, E.; Trejo-Morales, M.; Adame, A.; Masliah, E. A brain-targeted, modified neurosin (kallikrein-6) reduces alpha-synuclein accumulation in a mouse model of multiple system atrophy (2015), Mol. Neurodegener., 10, 48 .
[Kishibe 2016] Kishibe, M.; Baida, G.; Bhalla, P.; Lavker, R.M.; Schlosser, B.; Iinuma, S.; Yoshida, S.; Dudley, J.T.; Budunova, I. Important role of kallikrein 6 for the development of keratinocyte proliferative resistance to topical glucocorticoids (2016), Oncotarget, 7, 69479-69488 .